Pathway: CTP biosynthesis via de novo pathway
Organism: Methanocorpusculum labreanum (strain ATCC 43576 / DSM 4855 / Z)

Class: Pyrimidine metabolism

Sub-pathway: UDP from UMP (UMPK route)
Step 1 of 1: Uridylate kinase, gene pyrH (Mlab_1003), UniProt A2SS66, EC 2.7.4.22
  UMP + ATP = UDP + ADP [RHEA:24400]
  Regulation: Inhibited by UTP.
  Location: Cytoplasm
  Function: Catalyzes the reversible phosphorylation of UMP to UDP.
  Evidence for the pathway: by sequence model

Sub-pathway: CTP from UDP
Step 2 of 2: CTP synthase, gene pyrG (Mlab_1134), UniProt A2SSJ7, EC 6.3.4.2
  UTP + L-glutamine + ATP + H2O = CTP + L-glutamate + ADP + phosphate + 2 H(+) [RHEA:26426]
  L-glutamine + H2O = L-glutamate + NH4(+) [RHEA:15889]
  UTP + NH4(+) + ATP = CTP + ADP + phosphate + 2 H(+) [RHEA:16597]
  Regulation: Allosterically activated by GTP, when glutamine is the substrate; GTP has no effect on the reaction when ammonia is the substrate. The allosteric effector GTP functions by stabilizing the protein conformation that binds the tetrahedral intermediate(s) formed during glutamine hydrolysis. Inhibited by the product CTP, via allosteric rather than competitive inhibition.
  Evidence for the pathway: by sequence model
